MNXR136157: menaquinol oxidase (7:1 protons)

Reaction: 4 PMF (MNXM01) [side 1] + O2 (MNXM735438) [side 1] + 2 menaquinol-7 [side 1] = 4 PMF (MNXM01) [side 2] + 2 menaquinone-7 (MNXM12236) [side 1] + 2 H2O (WATER) [side 1]
Not balanced or not checked. Transport between compartments.
Compounds:
- PMF (MNXM01; mnx:PMF), H, charge 1, SMILES [H+]
- O2 (MNXM735438; chebi:15379), O2, charge 0, SMILES O=O
- menaquinol-7 (named as in the source reaction)
- menaquinone-7 (MNXM12236; chebi:44245), C46H64O2, charge 0, SMILES CC(C)=CCC/C(C)=C/CC/C(C)=C/CC/C(C)=C/CC/C(C)=C/CC/C(C)=C/CC/C(C)=C/CC1=C(C)C(=O)C2=CC=CC=C2C1=O
- H2O (WATER; mnx:WATER), H2O, charge 0, SMILES [H]O[H]

The same reaction in each source database:
- ModelSEED rxn10045 (menaquinol oxidase (7:1 protons); CYTB_B2): 0.5 O2 [inside] + 2 H+ [inside] + mql7 [inside] = H2O [inside] + 2 H+ [outside] + Menaquinone 7 [inside]
